MNXR155712: 2,4-dienoyl-CoA reductase (NADPH) (14:5(2E,4Z,7Z,10Z,13Z))

Reaction: (2E,4Z,7Z,10Z,13Z)-tetradecapentaenoyl-CoA + NADPH = (3E,7Z,10Z,13Z)-tetradecatetraenoyl-CoA + NADP(+)
Not balanced or not checked.
Compounds:
- (2E,4Z,7Z,10Z,13Z)-tetradecapentaenoyl-CoA (MNXM1094248; biggM:td2471013coa)
- NADPH (MNXM738702; chebi:57783), C21H26N7O17P3, charge -4, SMILES NC(=O)C1=CN([C@@H]2O[C@H](COP(=O)([O-])OP(=O)([O-])OC[C@H]3O[C@@H](N4C=NC5=C4N=CN=C5N)[C@H](OP(=O)([O-])[O-])[C@@H]3O)[C@@H](O)[C@H]2O)C=CC1
- (3E,7Z,10Z,13Z)-tetradecatetraenoyl-CoA (MNXM1094256; biggM:td371013coa)
- NADP(+) (MNXM5; chebi:58349), C21H25N7O17P3, charge -3, SMILES NC(=O)C1=CC=C[N+]([C@@H]2O[C@H](COP(=O)([O-])OP(=O)([O-])OC[C@H]3O[C@@H](N4C=NC5=C4N=CN=C5N)[C@H](OP(=O)([O-])[O-])[C@@H]3O)[C@@H](O)[C@H]2O)=C1

The same reaction in each source database:
- BiGG DECOAR145_2E4Z7Z10Z13Z_m (2,4-dienoyl-CoA reductase (NADPH) (14:5(2E,4Z,7Z,10Z,13Z))): Nicotinamide adenine dinucleotide phosphate + (3E,7Z,10Z,13Z)-tetradecatetraenoyl-CoA = H+ + Nicotinamide adenine dinucleotide phosphate - reduced + (2E,4Z,7Z,10Z,13Z)-tetradecapentaenoyl-CoA
